Mitoxantrone (part 2 of 2)
Homo sapiens, Comparative Toxicogenomics Database, MeSH D008942

- LEMD2 mRNA affects the susceptibility to Mitoxantrone (PMID 16044152)
- LGR4 protein affects the susceptibility to Mitoxantrone (PMID 16217747)
- LIPA protein affects the susceptibility to Mitoxantrone (PMID 16217747)
- LIPG protein affects the susceptibility to Mitoxantrone (PMID 16217747)
- [Cladribine co-treated with Cyclophosphamide co-treated with Mitoxantrone] results in decreased expression of LMNB1 protein (PMID 15582267)
- MACROD1 protein affects the susceptibility to Mitoxantrone (PMID 16217747)
- MAFF mRNA affects the susceptibility to Mitoxantrone (PMID 16044152)
- MAGEA6 protein affects the susceptibility to Mitoxantrone (PMID 16217747)
- MAGED1 protein affects the susceptibility to Mitoxantrone (PMID 16217747)
- MAGED4B protein affects the susceptibility to Mitoxantrone (PMID 16217747)
- Mitoxantrone results in decreased expression of and results in increased lipidation of MAP1LC3B protein (PMID 36216988)
- MDM2 promoter SNP results in decreased susceptibility to Mitoxantrone (PMID 17575151)
- MEST protein affects the susceptibility to Mitoxantrone (PMID 16217747)
- MIR654 mRNA results in increased susceptibility to Mitoxantrone (PMID 20145152)
- MIR765 mRNA results in increased susceptibility to Mitoxantrone (PMID 20145152)
- MOCOS protein affects the susceptibility to Mitoxantrone (PMID 16217747)
- MPC2 protein affects the susceptibility to Mitoxantrone (PMID 16217747)
- MTHFD2 protein affects the susceptibility to Mitoxantrone (PMID 16217747)
- MXI1 protein affects the susceptibility to Mitoxantrone (PMID 16217747)
- Tetradecanoylphorbol Acetate promotes the reaction [Mitoxantrone results in decreased expression of MYC mRNA] (PMID 8219202)
- MYCBP2 protein affects the susceptibility to Mitoxantrone (PMID 16217747)
- NAMPT protein affects the susceptibility to Mitoxantrone (PMID 16217747)
- NDUFS5 protein affects the susceptibility to Mitoxantrone (PMID 16217747)
- NEFH protein affects the susceptibility to Mitoxantrone (PMID 16217747)
- NID2 protein affects the susceptibility to Mitoxantrone (PMID 16217747)
- NR4A2 protein affects the susceptibility to Mitoxantrone (PMID 16217747)
- NRIP1 protein affects the susceptibility to Mitoxantrone (PMID 16217747)
- OXCT1 protein affects the susceptibility to Mitoxantrone (PMID 16217747)
- P4HA1 protein affects the susceptibility to Mitoxantrone (PMID 16217747)
- PACRGL mRNA affects the susceptibility to Mitoxantrone (PMID 16044152)
- [Cladribine co-treated with Cyclophosphamide co-treated with Mitoxantrone] results in decreased expression of PARP1 protein (PMID 15582267)
- PBX1 protein affects the susceptibility to Mitoxantrone (PMID 16217747)
- PDE4D protein affects the susceptibility to Mitoxantrone (PMID 16217747)
- PDE8A protein affects the susceptibility to Mitoxantrone (PMID 16217747)
- PHGDH protein affects the susceptibility to Mitoxantrone (PMID 16217747)
- PLAGL1 protein affects the susceptibility to Mitoxantrone (PMID 16217747)
- PLAT protein affects the susceptibility to Mitoxantrone (PMID 16217747)
- PLCB4 protein affects the susceptibility to Mitoxantrone (PMID 16217747)
- PLPBP protein affects the susceptibility to Mitoxantrone (PMID 16217747)
- POMZP3 protein affects the susceptibility to Mitoxantrone (PMID 16217747)
- PPP1R2 protein affects the susceptibility to Mitoxantrone (PMID 16217747)
- PRDX2 protein affects the susceptibility to Mitoxantrone (PMID 16217747)
- PRELID3B protein affects the susceptibility to Mitoxantrone (PMID 16217747)
- PTPRE protein affects the susceptibility to Mitoxantrone (PMID 16217747)
- RASA1 mRNA affects the susceptibility to Mitoxantrone (PMID 16044152)
- RBBP8 protein affects the susceptibility to Mitoxantrone (PMID 16217747)
- LY 117018 inhibits the reaction [RBM17 protein results in decreased susceptibility to Mitoxantrone] (PMID 16061639)
- RBM17 protein results in decreased susceptibility to Mitoxantrone (PMID 16061639)
- Tamoxifen inhibits the reaction [RBM17 protein results in decreased susceptibility to Mitoxantrone] (PMID 16061639)
- RCBTB1 protein affects the susceptibility to Mitoxantrone (PMID 16217747)
- RCHY1 protein affects the susceptibility to Mitoxantrone (PMID 16217747)
- RGS2 protein affects the susceptibility to Mitoxantrone (PMID 16217747)
- RRAGD mRNA affects the susceptibility to Mitoxantrone (PMID 16044152)
- RUNX3 protein affects the susceptibility to Mitoxantrone (PMID 16217747)
- S100P protein affects the susceptibility to Mitoxantrone (PMID 16217747)
- SALL2 protein affects the susceptibility to Mitoxantrone (PMID 16217747)
- SATB2 protein affects the susceptibility to Mitoxantrone (PMID 16217747)
- SCD protein affects the susceptibility to Mitoxantrone (PMID 16217747)
- SCHIP1 protein affects the susceptibility to Mitoxantrone (PMID 16217747)
- SDC2 protein affects the susceptibility to Mitoxantrone (PMID 16217747)
- SEC31A protein affects the susceptibility to Mitoxantrone (PMID 16217747)
- SFN protein affects the susceptibility to Mitoxantrone (PMID 16217747)
- SFRP4 mRNA affects the susceptibility to Mitoxantrone (PMID 16044152)
- SLC16A6 protein affects the susceptibility to Mitoxantrone (PMID 16217747)
- SLC7A5 protein affects the susceptibility to Mitoxantrone (PMID 16217747)
- SLCO4A1 protein affects the susceptibility to Mitoxantrone (PMID 16217747)
- SMAD2 protein affects the susceptibility to Mitoxantrone (PMID 16217747)
- SORBS1 protein affects the susceptibility to Mitoxantrone (PMID 16217747)
- SPON1 protein affects the susceptibility to Mitoxantrone (PMID 16217747)
- SPON2 protein affects the susceptibility to Mitoxantrone (PMID 16217747)
- SRD5A1 protein affects the susceptibility to Mitoxantrone (PMID 16217747)
- SYTL2 mRNA affects the susceptibility to Mitoxantrone (PMID 16044152)
- TAGLN protein affects the susceptibility to Mitoxantrone (PMID 16217747)
- TAP1 protein affects the susceptibility to Mitoxantrone (PMID 17523305)
- TBC1D8 protein affects the susceptibility to Mitoxantrone (PMID 16217747)
- TFF3 protein affects the susceptibility to Mitoxantrone (PMID 16217747)
- TIA1 protein affects the susceptibility to Mitoxantrone (PMID 16217747)
- TMEM47 protein affects the susceptibility to Mitoxantrone (PMID 16217747)
- TNKS protein affects the susceptibility to Mitoxantrone (PMID 16217747)
- TPD52 protein affects the susceptibility to Mitoxantrone (PMID 16217747)
- TPM1 protein affects the susceptibility to Mitoxantrone (PMID 16217747)
- TRIB1 protein affects the susceptibility to Mitoxantrone (PMID 16217747)
- TRIM2 protein affects the susceptibility to Mitoxantrone (PMID 16217747)
- UBL3 protein affects the susceptibility to Mitoxantrone (PMID 16217747)
- UCHL1 protein affects the susceptibility to Mitoxantrone (PMID 16217747)
- UQCRH protein affects the susceptibility to Mitoxantrone (PMID 16217747)
- UTRN protein affects the susceptibility to Mitoxantrone (PMID 16217747)
- VCAN protein affects the susceptibility to Mitoxantrone (PMID 16217747)
- WARS1 protein affects the susceptibility to Mitoxantrone (PMID 16217747)
- WASHC3 protein affects the susceptibility to Mitoxantrone (PMID 16217747)
- ZFAND1 protein affects the susceptibility to Mitoxantrone (PMID 16217747)
- ZSCAN18 protein affects the susceptibility to Mitoxantrone (PMID 16217747)

Effects on cell and tissue processes:
- [fludarabine co-treated with Mitoxantrone] results in increased apoptotic DNA fragmentation, in Blood, Lymphocytes (PMID 8786328)
- Mitoxantrone results in increased apoptotic DNA fragmentation, in Prostate, Epithelial Cells, Cell Line, Tumor (PMID 9676859)
- Mitoxantrone results in increased apoptotic DNA fragmentation, in HL-60 Cells (PMID 8219202)
- Mitoxantrone results in increased apoptotic DNA fragmentation, in Bone Marrow, Granulocyte Precursor Cells, Cell Line, Tumor (PMID 8219202)
- Tetradecanoylphorbol Acetate promotes the reaction [Mitoxantrone results in increased apoptotic DNA fragmentation], in HL-60 Cells (PMID 8219202)
- BCL2L1 protein inhibits the reaction [Mitoxantrone results in increased apoptotic process], in HL-60 Cells (PMID 8840993)
- BCL2 protein inhibits the reaction [Mitoxantrone results in increased apoptotic process], in HL-60 Cells (PMID 8840993)
- [Cladribine co-treated with Cyclophosphamide co-treated with Mitoxantrone] results in increased apoptotic process, in Blood Cells (PMID 15582267)
- Mitoxantrone affects the reaction [[FASLG protein binds to FAS protein] which results in increased apoptotic process], in Prostate, Epithelial Cells, Cell Line, Tumor (PMID 9676859)
- Mitoxantrone results in increased apoptotic process, in HL-60 Cells (PMID 8219202, 8840993)
- Mitoxantrone results in increased apoptotic process, in Prostate, Epithelial Cells, Cell Line, Tumor (PMID 9676859)
- Mitoxantrone results in increased apoptotic process, in Bone Marrow, Granulocyte Precursor Cells, Cell Line, Tumor (PMID 8219202)
- Mitoxantrone results in increased cell death, in Leukocytes (PMID 15606626)
- Mitoxantrone results in increased cell death, in Breast, Cell Line, Tumor (PMID 6498809)
- Mitoxantrone results in increased cell death, in Thorax, Cell Line, Tumor (PMID 24518598)
- Mitoxantrone results in increased cell death, in Lung, Cell Line, Tumor (PMID 24518598)
- Mitoxantrone results in increased cell death, in Larynx, Cell Line, Tumor (PMID 24518598)
- Mitoxantrone results in increased cell death, in Blood, Cell Line, Tumor (PMID 27099147)
- Mitoxantrone results in increased cell death, in K562 Cells (PMID 27099147)
- hypericin promotes the reaction [Mitoxantrone results in decreased cell population proliferation], in HL-60 Cells (PMID 24994473)
- Mitoxantrone results in decreased cell population proliferation, in Leukocytes (PMID 15606626)
- Mitoxantrone results in decreased cell population proliferation, in Breast, Cell Line, Tumor (PMID 6498809)
- Mitoxantrone results in decreased cell population proliferation, in HL-60 Cells (PMID 24994473)
- Mitoxantrone results in decreased cell-substrate adhesion, in Myocytes, Cardiac, Cell Line (PMID 36216988)
- [3-(6-isobutyl-9-methoxy-1,4-dioxo-1,2,3,4,6,7,12,12a-octahydropyrazino(1',2'-1,6)pyrido(3,4-b)indol-3-yl)propionic acid tert-butyl ester results in increased susceptibility to Mitoxantrone] which results in decreased cellular metabolic process, in Trophoblasts, Cell Line, Tumor (PMID 30610963)
- [anandamide results in increased susceptibility to Mitoxantrone] which results in decreased cellular metabolic process, in Trophoblasts, Cell Line, Tumor (PMID 30610963)
- [GSK 1363089 inhibits the reaction [ABCG2 protein results in decreased susceptibility to Mitoxantrone]] which results in decreased cellular metabolic process, in MCF-7 Cells (PMID 38367674)
- Mitoxantrone metabolite results in decreased cellular metabolic process, in Myocytes, Cardiac, Cell Line (PMID 36216988)
- Mitoxantrone results in decreased cellular metabolic process, in Myocytes, Cardiac, Cell Line (PMID 36216988)
- Mitoxantrone results in decreased cellular metabolic process, in MCF-7 Cells (PMID 38367674)
- 1-aminobenzotriazole inhibits the reaction [[Mitoxantrone affects import into cell] which results in decreased uptake of Neutral Red], in Myocytes, Cardiac, Cell Line (PMID 36216988)
- 3-methyladenine promotes the reaction [[Mitoxantrone affects import into cell] which results in decreased uptake of Neutral Red], in Myocytes, Cardiac, Cell Line (PMID 36216988)
- Chloroquine inhibits the reaction [[Mitoxantrone affects import into cell] which results in decreased uptake of Neutral Red], in Myocytes, Cardiac, Cell Line (PMID 36216988)
- Metyrapone promotes the reaction [[Mitoxantrone affects import into cell] which results in decreased uptake of Neutral Red], in Myocytes, Cardiac, Cell Line (PMID 36216988)
- Mitoxantrone affects import into cell, in Myocytes, Cardiac, Cell Line (PMID 36216988)
- [Mitoxantrone affects import into cell] which results in decreased uptake of Neutral Red, in Myocytes, Cardiac, Cell Line (PMID 36216988)
- Phenobarbital promotes the reaction [[Mitoxantrone affects import into cell] which results in decreased uptake of Neutral Red], in Myocytes, Cardiac, Cell Line (PMID 36216988)
- Sirolimus promotes the reaction [[Mitoxantrone affects import into cell] which results in decreased uptake of Neutral Red], in Myocytes, Cardiac, Cell Line (PMID 36216988)
- hypericin inhibits the reaction [Mitoxantrone results in decreased metabolic process], in HL-60 Cells (PMID 24994473)
- Mitoxantrone results in decreased metabolic process, in HL-60 Cells (PMID 24994473)
- Estrogens promotes the reaction [Mitoxantrone results in increased nucleic acid phosphodiester bond hydrolysis], in Breast, Cell Line, Tumor (PMID 2825970)
- Mitoxantrone results in increased nucleic acid phosphodiester bond hydrolysis, in Breast, Cell Line, Tumor (PMID 2825970)
- ABCG2 gene mutant form inhibits the reaction [Mitoxantrone results in increased positive regulation of cell death], in HEK293 Cells (PMID 18829547)
- ABCG2 protein inhibits the reaction [Mitoxantrone results in increased positive regulation of cell death], in Colon, Cell Line, Tumor (PMID 18829547)
- ABCG2 protein inhibits the reaction [Mitoxantrone results in increased positive regulation of cell death], in HEK293 Cells (PMID 18829547)
- Methotrexate inhibits the reaction [Mitoxantrone results in increased positive regulation of cell death], in MCF-7 Cells (PMID 24736981)
- Mitoxantrone results in increased positive regulation of cell death, in MCF-7 Cells (PMID 24736981)
- Mitoxantrone results in increased positive regulation of cell death, in Colon, Cell Line, Tumor (PMID 18829547)
- Mitoxantrone results in increased positive regulation of cell death, in HEK293 Cells (PMID 18829547)
- Mitoxantrone results in increased positive regulation of cell death, in Pancreas, Cell Line, Tumor (PMID 25189999)
- 5-Methoxypsoralen promotes the reaction [Mitoxantrone results in decreased positive regulation of cell population proliferation], in Mammary Glands, Human, MCF-7 Cells (PMID 29079042)
- Folic Acid deficiency inhibits the reaction [Mitoxantrone results in decreased positive regulation of cell population proliferation], in Caco-2 Cells (PMID 18623116)
- Methoxsalen promotes the reaction [Mitoxantrone results in decreased positive regulation of cell population proliferation], in Mammary Glands, Human, MCF-7 Cells (PMID 29079042)
- Mitoxantrone results in decreased positive regulation of cell population proliferation, in Caco-2 Cells (PMID 18623116)
- Mitoxantrone results in decreased positive regulation of cell population proliferation, in Mammary Glands, Human, MCF-7 Cells (PMID 29079042)
- Mitoxantrone results in increased protein lipidation, in Myocytes, Cardiac, Cell Line (PMID 36216988)
- [Mitoxantrone results in increased protein lipidation] which results in increased lipidation of MAP1LC3B protein, in Myocytes, Cardiac, Cell Line (PMID 36216988)
- Mitoxantrone results in decreased regulation of G2/M transition of mitotic cell cycle, in HL-60 Cells (PMID 24994473)
- ABCG2 protein inhibits the reaction [hypericin inhibits the reaction [Mitoxantrone affects regulation of mitochondrial membrane potential]], in HL-60 Cells (PMID 24994473)
- hypericin inhibits the reaction [Mitoxantrone affects regulation of mitochondrial membrane potential], in HL-60 Cells (PMID 24994473)
- Mitoxantrone affects regulation of mitochondrial membrane potential, in HL-60 Cells (PMID 24994473)
- [ammonium 2,3,3,3-tetrafluoro-2-(heptafluoropropoxy)-propanoate results in increased response to antineoplastic agent] which results in increased susceptibility to Mitoxantrone, in MCF-7 Cells (PMID 32212926)
- [Folic Acid results in increased response to antineoplastic agent] which results in increased susceptibility to Mitoxantrone, in Caco-2 Cells (PMID 18623116)
- [Lapatinib results in increased response to antineoplastic agent] which results in increased susceptibility to Mitoxantrone, in Colon, Cell Line, Tumor (PMID 18829547)
- [Methotrexate results in decreased response to antineoplastic agent] which results in decreased susceptibility to Mitoxantrone, in MCF-7 Cells (PMID 24736981)
- [tryptoquivaline results in increased response to antineoplastic agent] which results in increased susceptibility to Mitoxantrone, in Colon, Cell Line, Tumor (PMID 18829547)
- [5-Methoxypsoralen results in decreased xenobiotic export from cell] which results in decreased export of Mitoxantrone, in Mammary Glands, Human, MCF-7 Cells (PMID 29079042)
- [Lapatinib results in decreased xenobiotic export from cell] which results in increased susceptibility to Mitoxantrone, in HEK293 Cells (PMID 18829547)
- [Methoxsalen results in decreased xenobiotic export from cell] which results in decreased export of Mitoxantrone, in Mammary Glands, Human, MCF-7 Cells (PMID 29079042)
- [tryptoquivaline results in decreased xenobiotic export from cell] which results in increased susceptibility to Mitoxantrone, in HEK293 Cells (PMID 18829547)
